RHEA:75199: triuret + H2O = 1-carboxybiuret + NH4(+)

Left side:
- triuret: CHEBI:36955; formula C3H6N4O3, charge 0; SMILES NC(=O)NC(=O)NC(N)=O
- H2O [water]: CHEBI:15377; formula H2O, charge 0; SMILES O
Right side:
- 1-carboxybiuret [1-carboxybiuret(1−)]: CHEBI:142864; formula C3H4N3O4, charge -1; SMILES NC(=O)NC(=O)NC(=O)[O-]
- NH4(+) [ammonium]: CHEBI:28938; formula H4N, charge 1; SMILES [NH4+]
Reaction SMILES (left to right): NC(=O)NC(=O)NC(N)=O.[H]O[H]>>NC(=O)NC(=O)NC(=O)[O-].[H][N+]([H])([H])[H]
Status: approved, chemically balanced.

Enzymes curated in Swiss-Prot (1 proteins, 1 organisms):
- Herbaspirillum sp. (strain BH-1): trtA, Triuret hydrolase TrtA (A0A2N6JFX7; experimental; PMID:33172891)

Literature: PMID:33172891
